# Ergosterol + hn <=> Vitamin D2
KEGG reaction R03677

Equation
Ergosterol + hn <=> Vitamin D2

Compounds
hn (C00205)
Ergosterol (C01694, C28H44O)
Vitamin D2 (C05441, C28H44O)

Substrate-product pairs
Ergosterol / Vitamin D2 (RC00905)

Pathways
Steroid biosynthesis (map00100)
Metabolic pathways (map01100)
Biosynthesis of secondary metabolites (map01110)

Modules
Ergocalciferol biosynthesis, FPP => ergosterol/ergocalciferol (M00102)

Comment
Ultraviolet light (UV)
non-enzymatic

Cross-references
RHEA: 33830
